OptFlux repository model iMA871: Cysteine degradation
Organism: an organism that the file does not name
2 reactions and 2 genes.

- Oxygen_O2 + 2 L-Cysteine_C3H7NO2S -> Cystine_C6H12N2O4S2 + Hydrogen peroxide_H2O2 in the cytoplasm. Sulfhydryl oxidase (Sox) (EC 1.8.3.3), encoded by g189206 or g183599.
- NAD(+)_C21H27N7O14P2 + 2 L-Cysteine_C3H7NO2S -> NADH_C21H29N7O14P2 + Cystine_C6H12N2O4S2 in the cytoplasm. Cystine reductase (EC 1.8.1.6), no gene assigned.

Genes: g189206, g183599